collagen type XVII alpha
KEGG ortholog K07603
Symbol: COL17A, BP180

## Pathways
Cornified envelope formation (map04382)
Protein digestion and absorption (map04974)

## Diseases
Epidermolysis bullosa, junctional (H00586)
Epithelial recurrent erosion dystrophy (H02867)

## Genes in model organisms
Homo sapiens (human): COL17A1
Mus musculus (house mouse): Col17a1
Rattus norvegicus (rat): Col17a1
Danio rerio (zebrafish): col17a1a, col17a1b

## Cross-references
GO: 0030020

## References
Gordon MK and Hahn RA. Collagens. Cell Tissue Res 339:247-57 (2010) doi:10.1007/s00441-009-0844-4
